OCRL: innate immunity interactions
Curated in InnateDB. Organism: Homo sapiens.

- OCRL interacts with ELAVL1 (physical association; OCRL rna). anti bait coimmunoprecipitation, epithelial cell, cervical cancer cell line, PMID 19322201